FABP5P7 (Homo sapiens): relations recorded in Comparative Toxicogenomics Database
Pathway Commons computed the links between genes from records about chemicals. Many just mean that two genes share a chemical or a treatment in the cited papers.

FABP5P7 has its expression controlled by NAT10 [PMID 35877022].